Drug: Sulfaperin (INN)
KEGG drug D07240

## Properties
- Formula: C11H12N4O2S
- Exact mass: 264.0681
- Mol weight: 264.31

## Efficacy
- Antibacterial

## Targets
- dihydropteroate synthase

## Class
- Antibacterial
- DG01787  Sulfonamide antibacterial
- DG01786  Long-acting sulfonamide

## Classification
- Anatomical Therapeutic Chemical (ATC) classification > J ANTIINFECTIVES FOR SYSTEMIC USE > J01 ANTIBACTERIALS FOR SYSTEMIC USE > J01E SULFONAMIDES AND TRIMETHOPRIM > J01ED Long-acting sulfonamides > J01ED06 Sulfaperin
- Drug groups > Antibacterial > DG01787  Sulfonamide antibacterial > DG01786  Long-acting sulfonamide
- Antimicrobials > Antibacterials > Folic acid biosynthesis inhibitor > Long-acting sulfonamide

## Comment
- ATC code: J01ED06

## Cross-references
- CAS: 599-88-2
- PubChem: 51091578
- LigandBox: D07240
- NIKKAJI: J9.442K
